Compound: Creatine
KEGG compound C00300
Also called: alpha-Methylguanidino acetic acid; Methylglycocyamine

Properties:
  Formula: C4H9N3O2
  Exact mass: 131.0695
  Mol weight: 131.13

Reactions:
  Creatine + H2O <=> Sarcosine + Urea (R01566, EC 3.5.3.3)
  ATP + Creatine <=> ADP + Phosphocreatine (R01881, EC 2.7.3.2)
  Phosphocreatine + H2O <=> Creatine + Orthophosphate (R01882, EC 3.9.1.1)
  S-Adenosyl-L-methionine + Guanidinoacetate <=> S-Adenosyl-L-homocysteine + Creatine (R01883, EC 2.1.1.2)
  Creatinine + H2O <=> Creatine (R01884, EC 3.5.2.10)

Pathways:
  Glycine, serine and threonine metabolism (map00260)
  Arginine and proline metabolism (map00330)
  Metabolic pathways (map01100)

Modules:
  Creatine pathway (M00047)

Networks:
  Glycine, serine and arginine metabolism (nt06033)

Cross-references:
  CAS: 57-00-1
  PubChem: 3594
  ChEBI: 16919
  PDB-CCD: CRN[PDBj]
  J-GLOBAL: J9.321A
